SynGO synapse annotation of Rabgef1
Organism: Rattus norvegicus
Type: Gene Ontology causal activity model
Rationale: "we analyzed the recruitment of two endogenous endosome markers, Rab5 and EEA1, towards GFP-2x-FYVE puncta. Here, we analyzed the fraction of GFP-2x-FYVE/Rab5 double positive puncta as a measure for early endocytic vesicles, and the fraction of GFP-2x-FYVE/Rab5/EEA1 triple positive puncta as a measure for early endosomes (Figure 5A). For technical reasons this analysis was performed along axons without an additional co-staining for synapses. Of note, co-localization studies with Synaptophysin demonstrated that at least 65% of GFP-2x-FYVE positive puncta along axons were synaptic (Figure 4, figure supplement 2D and E), a concept previously reported at the Drosophila NMJ (Wucherpfennig et al., 2003). Therefore our analysis represents a mixture of PI3P-positive organelles in- and outside synapses." Here, GFP-2x-FYVE was used as a reporter for PI3P. Figure 5 shows fewer endosome proteins (EEA1, Rab5) were recruited towards PI3P-positive organelles along axons lacking Piccolo. Figure 5 figure supplement 1C/F showed PI3P/Rabex5/Rab5 triple-positive staining, suggesting Rab5 and Rabex5 were localized to endosomes at the presynapse. This is reduced in axons lacking Piccolo.. Experimental description: "Hippocampi were harvested from Pclo(wt/wt) and Pclo(gt/gt) (Wistar) P0-2 rats of either sex" p.23 Antibody anti-Rabex5 (rabbit polyclonal) Thermo scientific RRID:AB_11157010 (1:100) note; selected the protein sequence that matches the mouse swissprot record (linked in antibody manufacturer's website)
Gene products: Rabgef1

Annotated activities:
1. activity of Rabgef1 [cell-based assay, confocal microscopy, immunodetection assay, over expression analysis: PMID 31074746]
   occurs in: presynaptic endosome (part of hippocampal formation) [PMID 31074746]